Reactions and enzymes of one metabolic pathway
- medium-chain acyl-CoA ligase (EC 6.2.1.2) [Homo sapiens ACSM2A, ACSM2B, ACSF2, ACSL3, ACSL6, ACSM1, ACSM3, ACSM4, ACSM5, ACSM6; Mus musculus Acsf2, Acsl3, Acsl6, Acsm1, Acsm2, Acsm3, Acsm4, Acsm5; Arabidopsis thaliana AAE11, AAE7]: short-chain 2-methyl-branched fatty acid + coenzyme A + ATP = short-chain 2-methyl fatty acyl-CoA + diphosphate + AMP
   note: natural substrates, generic
   ids: MetaCyc RXN-21773
- short-chain 2-methylacyl-CoA dehydrogenase (EC 1.3.8.5) [Homo sapiens ACAD8, ACADSB; Mus musculus Acad8, Acadsb]: short-chain 2-methyl fatty acyl-CoA + oxidized electron-transfer flavoprotein + H+ = short-chain (2E)-2-methyl-2-enoyl-CoA + reduced electron-transfer flavoprotein
   note: natural substrates, generic, protein
   ids: MetaCyc RXN-21774
- medium-chain acyl-CoA dehydrogenase (EC 1.3.8.7) [Homo sapiens ACAD9, ACADL, ACADM; Mus musculus Acad9, Acadl, Acadm; Escherichia coli K-12 fadE]: medium-chain 2-methyl fatty acyl-CoA + oxidized electron-transfer flavoprotein + H+ = medium-chain (2E)-2-methyl-2-enoyl-CoA + reduced electron-transfer flavoprotein
   note: natural substrates, generic, protein
   ids: MetaCyc RXN-21775
- long-chain acyl-CoA dehydrogenase (EC 1.3.8.8) [Homo sapiens ACAD9, ACADL, ACADVL, ACAD11; Mus musculus Acad9, Acadl, Acadvl, Acad11; Escherichia coli K-12 fadE]: long-chain 2-methyl fatty acyl-CoA + oxidized electron-transfer flavoprotein + H+ = long-chain (2E)-2-methyl-2-enoyl-CoA + reduced electron-transfer flavoprotein
   note: natural substrates, generic, protein
   ids: MetaCyc RXN-21776
- acetyl-CoA C-acyltransferase (EC 2.3.1.16) [Homo sapiens HADHB, SCP2, ACAA1, ACAA2; Mus musculus Hadhb, Scp2, Acaa1a, Acaa1b, Acaa2; Saccharomyces cerevisiae S288C POT1; Escherichia coli K-12 fadA, fadI; Arabidopsis thaliana KAT1, PED1, KAT5; Bacillus subtilis subsp. subtilis str. 168 fadA]: long-chain 2-methyl fatty acyl-CoA + propanoyl-CoA = long-chain 2-methyl-3-oxoacyl-CoA + coenzyme A
   note: natural substrates, generic
   ids: MetaCyc RXN-21787
- medium-chain acyl-CoA ligase (EC 6.2.1.2) [Homo sapiens ACSM2A, ACSM2B, ACSF2, ACSL3, ACSL6, ACSM1, ACSM3, ACSM4, ACSM5, ACSM6; Mus musculus Acsf2, Acsl3, Acsl6, Acsm1, Acsm2, Acsm3, Acsm4, Acsm5; Arabidopsis thaliana AAE11, AAE7]: medium-chain 2-methyl-branched fatty acid + coenzyme A + ATP = medium-chain 2-methyl fatty acyl-CoA + AMP + diphosphate
   note: natural substrates, generic
   ids: MetaCyc RXN-21777
- enoyl-CoA hydratase (EC 4.2.1.17) [Homo sapiens HADHA, ECHS1, EHHADH; Mus musculus Hadha, Echs1, Ehhadh; Escherichia coli K-12 fadB, fadJ, paaF; Arabidopsis thaliana AIM1, ECHIA, At4g16800, MFP2; Bacillus subtilis subsp. subtilis str. 168 fadB]: short-chain (3S)-3-hydroxy-2-methylacyl-CoA = short-chain (2E)-2-methyl-2-enoyl-CoA + H2O
   note: natural substrates, generic
   ids: MetaCyc RXN-21779
- 3-hydroxy-2-methylbutyryl-CoA dehydrogenase (EC 1.1.1.178) [Homo sapiens HSD17B10; Mus musculus Hsd17b10]: short-chain (3S)-3-hydroxy-2-methylacyl-CoA + NAD+ = short-chain 2-methyl-3-oxoacyl-CoA + NADH + H+
   note: natural substrates, generic
   ids: MetaCyc RXN-21782
- enoyl-CoA hydratase (EC 4.2.1.17) [Homo sapiens HADHA, ECHS1, EHHADH; Mus musculus Hadha, Echs1, Ehhadh; Escherichia coli K-12 fadB, fadJ, paaF; Arabidopsis thaliana AIM1, ECHIA, At4g16800, MFP2; Bacillus subtilis subsp. subtilis str. 168 fadB]: medium-chain (3S)-3-hydroxy-2-methylacyl-CoA = medium-chain (2E)-2-methyl-2-enoyl-CoA + H2O
   note: natural substrates, generic
   ids: MetaCyc RXN-21780
- 3-hydroxyacyl-CoA dehydrogenase (EC 1.1.1.35) [Homo sapiens EHHADH, HSD17B10, HADH; Mus musculus Ehhadh, Hsd17b10, Hadh; Escherichia coli K-12 fadB, fadJ; Arabidopsis thaliana AIM1, MFP2; Bacillus subtilis subsp. subtilis str. 168 fadN]: medium-chain (3S)-3-hydroxy-2-methylacyl-CoA + NAD+ = medium-chain 2-methyl-3-oxoacyl-CoA + NADH + H+
   note: natural substrates, generic
   ids: MetaCyc RXN-21783
- enoyl-CoA hydratase (EC 4.2.1.17) [Homo sapiens HADHA, ECHS1, EHHADH; Mus musculus Hadha, Echs1, Ehhadh; Escherichia coli K-12 fadB, fadJ, paaF; Arabidopsis thaliana AIM1, ECHIA, At4g16800, MFP2; Bacillus subtilis subsp. subtilis str. 168 fadB]: long-chain (3S)-3-hydroxy-2-methylacyl-CoA = long-chain (2E)-2-methyl-2-enoyl-CoA + H2O
   note: natural substrates, generic
   ids: MetaCyc RXN-21781
- 3-hydroxyacyl-CoA dehydrogenase (EC 1.1.1.35) [Homo sapiens EHHADH, HSD17B10, HADH; Mus musculus Ehhadh, Hsd17b10, Hadh; Escherichia coli K-12 fadB, fadJ; Arabidopsis thaliana AIM1, MFP2; Bacillus subtilis subsp. subtilis str. 168 fadN]: long-chain (3S)-3-hydroxy-2-methylacyl-CoA + NAD+ = long-chain 2-methyl-3-oxoacyl-CoA + NADH + H+
   note: natural substrates, generic
   ids: MetaCyc RXN-21784
- acetyl-CoA C-acyltransferase (EC 2.3.1.16) [Homo sapiens HADHB, SCP2, ACAA1, ACAA2; Mus musculus Hadhb, Scp2, Acaa1a, Acaa1b, Acaa2; Saccharomyces cerevisiae S288C POT1; Escherichia coli K-12 fadA, fadI; Arabidopsis thaliana KAT1, PED1, KAT5; Bacillus subtilis subsp. subtilis str. 168 fadA]: short-chain 2-methyl fatty acyl-CoA + propanoyl-CoA = short-chain 2-methyl-3-oxoacyl-CoA + coenzyme A
   note: natural substrates, generic
   ids: MetaCyc RXN-21785
- acetyl-CoA C-acyltransferase (EC 2.3.1.16) [Homo sapiens HADHB, SCP2, ACAA1, ACAA2; Mus musculus Hadhb, Scp2, Acaa1a, Acaa1b, Acaa2; Saccharomyces cerevisiae S288C POT1; Escherichia coli K-12 fadA, fadI; Arabidopsis thaliana KAT1, PED1, KAT5; Bacillus subtilis subsp. subtilis str. 168 fadA]: medium-chain 2-methyl fatty acyl-CoA + propanoyl-CoA = medium-chain 2-methyl-3-oxoacyl-CoA + coenzyme A
   note: natural substrates, generic
   ids: MetaCyc RXN-21786
Gene names in square brackets are Swiss-Prot proteins with that EC number.

Pathway: 2-methyl-branched fatty acid beta-oxidation (MetaCyc pathway; reactions matched in BKMS-react)